RPS20: innate immunity interactions
Curated in InnateDB. Organism: Homo sapiens.

APP physically associates with RPS20 (physical association). protein array, PMID 21832049